Curated chemical-gene interactions, Comparative Toxicogenomics Database
Organism: Homo sapiens

Interactions in context:
- the compound inhibits the reaction [IYD protein results in increased metabolism of Monoiodotyrosine] (PMID 33352258)

Compound: acid red 337 (MeSH C568618)
